Pathway: methanofuran biosynthesis
Organism: Methanococcus maripaludis (strain C5 / ATCC BAA-1333)

Class: Cofactor biosynthesis

Member: Probable L-tyrosine/L-aspartate decarboxylase, gene mfnA (MmarC5_1547), UniProt A4G060, EC 4.1.1.11, 4.1.1.25
  L-tyrosine + H(+) = tyramine + CO2 [RHEA:14345]
  L-aspartate + H(+) = beta-alanine + CO2 [RHEA:19497]
  Cofactors: pyridoxal 5'-phosphate
  Evidence for the pathway: by sequence model
Member: (5-formylfuran-3-yl)methyl phosphate synthase, gene mfnB (MmarC5_0868), UniProt A4FY92, EC 4.2.3.153
  2 D-glyceraldehyde 3-phosphate = 4-(hydroxymethyl)-2-furancarboxaldehyde phosphate + phosphate + 2 H2O [RHEA:43536]
  Function: Catalyzes the formation of 4-(hydroxymethyl)-2-furancarboxaldehyde phosphate (4-HFC-P) from two molecules of glyceraldehyde-3-P (GA-3-P).
  Evidence for the pathway: by sequence model
